Automatic matches of the figure's words to Homo sapiens gene names (unchecked): DECR1, LARP6, MATN1, SELP, IPO5

Caption: H. pylori/C. jejuni biosynthetic pathway from UDP-GlcNAc 4 to CMP-Pse5Ac7Ac 3.
Paper: Reconstitution and optimisation of the biosynthesis of bacterial sugar pseudaminic acid (Pse5Ac7Ac) enables preparative enzymatic synthesis of CMP-Pse5Ac7Ac. Harriet S. Chidwick, et al. Sci Rep. 2021;11:4756. PMC7910423, F1
Pathway figure: Reconstitution and optimisation of the biosynthesis of bacterial sugar pseudaminic acid (Pse5Ac7Ac) enables preparative enzymatic synthesis of CMP-Pse5Ac7Ac
